Escherichia coli str. B substr. BL21(DE3) (BioModels MODEL2408040002): Cysteine and methionine metabolism
Organism: Escherichia coli
20 reactions and 28 genes.
The model assigns no subsystems; reactions are grouped by the KEGG pathway of their KEGG reaction, so a group may be only a fragment of its pathway.

- L-Homoserine + Succinyl-CoA => Coenzyme A + O-Succinyl-L-homoserine in the cytosol. Homoserine O-succinyltransferase (EC 2.3.1.46), encoded by metA [ECD_03885].
- L-Cysteine + O-Succinyl-L-homoserine => L-Cystathionine + H+ + Succinate in the cytosol. O-succinylhomoserine lyase (L-cysteine) (EC 2.5.1.48), encoded by metB [ECD_03825].
- L-Cystathionine + H2O => L-Homocysteine + Ammonium + Pyruvate in the cytosol. Cystathionine b-lyase (EC 4.4.1.8), encoded by metC [ECD_02881] or malY [ECD_01591].
- 5-Methyltetrahydrofolate + L-Homocysteine => H+ + L-Methionine + 5,6,7,8-Tetrahydrofolate in the cytosol. Methionine synthase (EC 2.1.1.13), encoded by metH [ECD_03891] or metE [ECD_03708].
- ATP + H2O + L-Methionine => S-Adenosyl-L-methionine + Phosphate + Diphosphate in the cytosol. Methionine adenosyltransferase (EC 2.5.1.6), encoded by metK [ECD_02772].
- S-Adenosyl-L-methionine + H+ => S-Adenosylmethioninamine + CO2 in the cytosol. Adenosylmethionine decarboxylase (EC 4.1.1.50), encoded by speD [ECD_00119].
- S-Adenosylmethioninamine + Putrescine => 5-Methylthioadenosine + H+ + Spermidine in the cytosol. Spermidine synthase (EC 2.5.1.16), encoded by speE [ECD_00120].
- 5-Methylthioadenosine + H2O => 5-Methylthio-D-ribose + Adenine in the cytosol. Methylthioadenosine nucleosidase (EC 3.2.2.16, 3.2.2.9), encoded by mtn [ECD_00158].
- Acetyl-CoA + L-Serine <=> O-Acetyl-L-serine + Coenzyme A in the cytosol. Serine O-acetyltransferase (EC 2.3.1.30), encoded by cysE [ECD_03465].
- O-Acetyl-L-serine + Hydrogen sulfide => Acetate + L-Cysteine + H+ in the cytosol. Cysteine synthase (EC 2.5.1.47, 2.5.1.65), encoded by cysM [ECD_02321] or cysK [ECD_02314].
- L-Cysteine + H2O => Hydrogen sulfide + Ammonium + Pyruvate in the cytosol. Cysteine Desulfhydrase (EC 4.4.1.1, 4.4.1.28, 4.4.1.8), encoded by metC [ECD_02881] or tnaA [ECD_03592].
- 2-Oxoglutarate + L-Cysteine => L-Glutamate + Mercaptopyruvate in the cytosol. Cysteine transaminase (EC 2.6.1.1, 2.6.1.3), encoded by aspC [ECD_00932].
- L-Aspartate + ATP <=> 4-Phospho-L-aspartate + ADP in the cytosol. Aspartate kinase (EC 2.7.2.4), encoded by metL [ECD_03826] or thrA [ECD_00002] or lysC [ECD_03896].
- L-Aspartate 4-semialdehyde + Nicotinamide adenine dinucleotide phosphate + Phosphate <=> 4-Phospho-L-aspartate + H+ + Nicotinamide adenine dinucleotide phosphate - reduced in the cytosol. Aspartate-semialdehyde dehydrogenase (EC 1.2.1.11), encoded by asd [ECD_03285].
- S-Adenosyl-L-homocysteine + H2O => Adenine + S-Ribosyl-L-homocysteine in the cytosol. S-adenosylhomocysteine nucleosidase (EC 3.2.2.9), encoded by mtn [ECD_00158].
- S-Ribosyl-L-homocysteine => 4,5-dihydroxy-2,3-pentanedione + L-Homocysteine in the cytosol. S-ribosylhomocysteine cleavage enzyme (EC 4.4.1.21), encoded by luxS [ECD_02542].
- L-Homoserine + Nicotinamide adenine dinucleotide phosphate <=> L-Aspartate 4-semialdehyde + H+ + Nicotinamide adenine dinucleotide phosphate - reduced in the cytosol. Homoserine dehydrogenase (NADPH) (EC 1.1.1.3), encoded by metL [ECD_03826] or thrA [ECD_00002].
- L-Methionine Sulfoxide + Reduced thioredoxin => H2O + L-Methionine + Oxidized thioredoxin in the cytosol. L-methionine-S-oxide reductase (EC 1.8.4.11, 1.8.4.13, 1.8.4.14), encoded by (bisC [ECD_03401] and trxC [ECD_02476]) or (trxC [ECD_02476] and msrA [ECD_04090]) or (trxA [ECD_03659] and msrA [ECD_04090]) or (bisC [ECD_03401] and trxA [ECD_03659]).
- L-methionine-R-sulfoxide + Reduced thioredoxin => H2O + L-Methionine + Oxidized thioredoxin in the cytosol. L-methionine-R-sulfoxide reductase (EC 1.8.4.11, 1.8.4.13, 1.8.4.14), encoded by (msrC [ECD_01803] and trxA [ECD_03659]) or (trxC [ECD_02476] and msrB [ECD_01747]) or (trxA [ECD_03659] and msrB [ECD_01747]) or (msrC [ECD_01803] and trxC [ECD_02476]).
- 3-Sulfino-L-alanine + 2 H+ => L-Alanine + Sulfur dioxide in the cytosol. L-cysteine sulfinic acid desulfurase (EC 4.1.1.12, 4.4.1.1), encoded by csdA [ECD_02661] or sufS [ECD_01649].